ccn1 (ZFIN:ZDB-GENE-040426-3)
Organism: Danio rerio
Type: Gene Ontology causal activity model

Annotated activities:
- ccn1 acts causally upstream of or within fin regeneration [mutant phenotype: PMID 28871129]